Melanin biosynthesis in Aspergillus fumigatus (strain ATCC MYA-4609 / CBS 101355 / FGSC A1100 / Af293) (Neosartorya fumigata)

Class: Pigment biosynthesis

Member: Multicopper oxidase abr1, gene abr1, UniProt Q4WZB4, EC 1.-.-.-
  Location: Secreted. Cell surface
  Function: Multicopper oxidase; part of the gene cluster that mediates the biosynthesis of dihydroxynaphthalene (DHN)-melanin, a bluish-green pigment and a structural component of the conidial wall (PubMed:10515939, PubMed:14970241, PubMed:19156203). The first step of the pathway is the production of the heptaketide naphtopyrone YWA1 by the polyketide synthase alb1 though condensation of acetyl-CoA with malonyl-CoA (PubMed:10515939). The naphtopyrone YWA1 is then converted to the pentaketide 1,3,6,8-tetrahydroxynaphthalene (1,3,6,8-THN) by the heptaketide hydrolyase ayg1 though chain-length shortening (PubMed:10515939). 1,3,6,8-THN is substrate of the hydroxynaphthalene reductase arp2 to yield scytalone (PubMed:10515939). The scytalone dehydratase arp1 then reduces scytalone to 1,3,8-THN (PubMed:10515939). 1,3,8-THN is also substrate of the hydroxynaphthalene reductase arp2 to yield vermelone (PubMed:10515939). Vermelone is further converted by the multicopper oxidase abr1 to 1,8-DHN (PubMed:10515939). Finally the laccase abr2 transforms 1,8-DHN to DHN-melanin (PubMed:10515939). DHN-melanin biosynthesis appears to be initiated in endosomes where early enzymes (abl1, ayg1, arp1 and arp2) localize, with exocytosis leading to melanin deposition on the cell surface where late enzymes (abr1 and abr2) localize (PubMed:26972005). DHN-melanin is an important structural component of the outer cell wall and is required for the presence of conidial surface hydrophobins (PubMed:19703288). DHN-melanin also plays a crucial role in fungal virulence, including a protective role against the host's immune defenses (PubMed:19156203, PubMed:20145078, PubMed:21573171, PubMed:21747802, PubMed:24818666). DHN-melanin also protects conidia against amoeba predation (PubMed:25684622).
  Evidence for the pathway: experimental (PMID:10515939, PMID:19156203)
Member: Laccase abr2, gene abr2, UniProt E9RBR0, EC 1.10.3.-
  Location: Cell surface
  Function: Laccase; part of the gene cluster that mediates the biosynthesis of dihydroxynaphthalene (DHN)-melanin, a bluish-green pigment and a structural component of the conidial wall (PubMed:10515939, PubMed:14970241, PubMed:19156203). The first step of the pathway is the production of the heptaketide naphtopyrone YWA1 by the polyketide synthase alb1 though condensation of acetyl-CoA with malonyl-CoA (PubMed:10515939). The naphtopyrone YWA1 is then converted to the pentaketide 1,3,6,8-tetrahydroxynaphthalene (1,3,6,8-THN) by the heptaketide hydrolyase ayg1 though chain-length shortening (PubMed:10515939). 1,3,6,8-THN is substrate of the hydroxynaphthalene reductase arp2 to yield scytalone (PubMed:10515939). The scytalone dehydratase arp1 then reduces scytalone to 1,3,8-THN (PubMed:10515939). 1,3,8-THN is also substrate of the hydroxynaphthalene reductase arp2 to yield vermelone (PubMed:10515939). Vermelone is further converted by the multicopper oxidase abr1 to 1,8-DHN (PubMed:10515939). Finally the laccase abr2 transforms 1,8-DHN to DHN-melanin (PubMed:10515939). DHN-melanin biosynthesis appears to be initiated in endosomes where early enzymes (abl1, ayg1, arp1 and arp2) localize, with exocytosis leading to melanin deposition on the cell surface where late enzymes (abr1 and abr2) localize (PubMed:26972005). DHN-melanin is an important structural component of the outer cell wall and is required for the presence of conidial surface hydrophobins (PubMed:19703288). DHN-melanin also plays a crucial role in fungal virulence, including a protective role against the host's immune defenses (PubMed:19156203, PubMed:20145078, PubMed:21573171, PubMed:21747802, PubMed:24818666). DHN-melanin also protects conidia against amoeba predation (PubMed:25684622).
  Evidence for the pathway: experimental (PMID:10515939, PMID:19156203)
Member: Conidial pigment polyketide synthase alb1, gene alb1, UniProt Q4WZA8, EC 2.3.1.-
  6 malonyl-CoA + acetyl-CoA + 6 H(+) => naphtopyrone YWA1 + 6 CO2 + 7 CoA + H2O [RHEA:62652] PMID:11040426
  Location: Endosome
  Function: Non-reducing polyketide synthase; part of the gene cluster that mediates the biosynthesis of dihydroxynaphthalene (DHN)-melanin, a bluish-green pigment and a structural component of the conidial wall (PubMed:10515939, PubMed:18539819, PubMed:19156203, PubMed:9620950). The first step of the pathway is the production of the heptaketide naphtopyrone YWA1 by the polyketide synthase alb1 though condensation of acetyl-CoA with malonyl-CoA (PubMed:11040426, PubMed:9620950). The naphtopyrone YWA1 is then converted to the pentaketide 1,3,6,8-tetrahydroxynaphthalene (1,3,6,8-THN) by the heptaketide hydrolyase ayg1 though chain-length shortening (PubMed:10515939, PubMed:11350964). 1,3,6,8-THN is substrate of the hydroxynaphthalene reductase arp2 to yield scytalone (PubMed:10515939). The scytalone dehydratase arp1 then reduces scytalone to 1,3,8-THN (PubMed:10515939). 1,3,8-THN is also substrate of the hydroxynaphthalene reductase arp2 to yield vermelone (PubMed:10515939). Vermelone is further converted by the multicopper oxidase abr1 to 1,8-DHN (PubMed:10515939). Finally the laccase abr2 transforms 1,8-DHN to DHN-melanin (PubMed:10515939). DHN-melanin biosynthesis appears to be initiated in endosomes where early enzymes (abl1, ayg1, arp1 and arp2) localize, with exocytosis leading to melanin deposition on the cell surface where late enzymes (abr1 and abr2) localize (PubMed:26972005). DHN-melanin is an important structural component of the outer cell wall and is required for the presence of conidial surface hydrophobins (PubMed:19703288). DHN-melanin also plays a crucial role in fungal virulence, including a protective role against the host's immune defenses (PubMed:12464010, PubMed:16110796, PubMed:20145078, PubMed:21501368, PubMed:21573171, PubMed:21747802, PubMed:24818666, PubMed:24836942, PubMed:25810442, PubMed:26972005, PubMed:9620950, PubMed:9832321). DHN-melanin protects also conidia against amoeba predation (PubMed:25684622).
  Evidence for the pathway: experimental (PMID:10515939)
Member: Scytalone dehydratase arp1, gene arp1, UniProt O14434, EC 4.2.1.94
  scytalone = 1,3,8-trihydroxynaphthalene + H2O [RHEA:24396] PMID:9383199
  Regulation: Fenoxanil inhibits arp1 scytalone dehydratase activity (PubMed:19703288).
  Location: Endosome
  Function: Scytalone dehydratase; part of the gene cluster that mediates the biosynthesis of dihydroxynaphthalene (DHN)-melanin, a bluish-green pigment and a structural component of the conidial wall (PubMed:10515939, PubMed:19156203). The first step of the pathway is the production of the heptaketide naphtopyrone YWA1 by the polyketide synthase alb1 though condensation of acetyl-CoA with malonyl-CoA (PubMed:10515939). The naphtopyrone YWA1 is then converted to the pentaketide 1,3,6,8-tetrahydroxynaphthalene (1,3,6,8-THN) by the heptaketide hydrolyase ayg1 though chain-length shortening (PubMed:10515939). 1,3,6,8-THN is substrate of the hydroxynaphthalene reductase arp2 to yield scytalone (PubMed:10515939). The scytalone dehydratase arp1 then reduces scytalone to 1,3,8-THN (PubMed:10515939). 1,3,8-THN is also substrate of the hydroxynaphthalene reductase arp2 to yield vermelone (PubMed:10515939). Vermelone is further converted by the multicopper oxidase abr1 to 1,8-DHN (PubMed:10515939). Finally the laccase abr2 transforms 1,8-DHN to DHN-melanin (PubMed:10515939). DHN-melanin biosynthesis appears to be initiated in endosomes where early enzymes (abl1, ayg1, arp1 and arp2) localize, with exocytosis leading to melanin deposition on the cell surface where late enzymes (abr1 and abr2) localize (PubMed:26972005). DHN-melanin is an important structural component of the outer cell wall and is required for the presence of conidial surface hydrophobins (PubMed:19703288). DHN-melanin also plays a crucial role in fungal virulence, including a protective role against the host's immune defenses (PubMed:19156203, PubMed:20145078, PubMed:21573171, PubMed:21747802, PubMed:24818666). DHN-melanin also protects conidia against amoeba predation (PubMed:25684622).
  Evidence for the pathway: experimental (PMID:10515939, PMID:19156203, PMID:9383199)
Member: Hydroxynaphthalene reductase arp2, gene arp2, UniProt E9QUT3, EC 1.1.-.-
  Regulation: Tricyclazole and pyroquilon inhibit arp2 hydroxynaphtalene reductase activity (PubMed:19703288).
  Location: Endosome
  Function: Hydroxynaphthalene reductase; part of the gene cluster that mediates the biosynthesis of dihydroxynaphthalene (DHN)-melanin, a bluish-green pigment and a structural component of the conidial wall (PubMed:10515939, PubMed:19156203). The first step of the pathway is the production of the heptaketide naphtopyrone YWA1 by the polyketide synthase alb1 though condensation of acetyl-CoA with malonyl-CoA (PubMed:10515939). The naphtopyrone YWA1 is then converted to the pentaketide 1,3,6,8-tetrahydroxynaphthalene (1,3,6,8-THN) by the heptaketide hydrolyase ayg1 though chain-length shortening (PubMed:10515939). 1,3,6,8-THN is substrate of the hydroxynaphthalene reductase arp2 to yield scytalone (PubMed:10515939). The scytalone dehydratase arp1 then reduces scytalone to 1,3,8-THN (PubMed:10515939). 1,3,8-THN is also substrate of the hydroxynaphthalene reductase arp2 to yield vermelone (PubMed:10515939). Vermelone is further converted by the multicopper oxidase abr1 to 1,8-DHN (PubMed:10515939). Finally the laccase abr2 transforms 1,8-DHN to DHN-melanin (PubMed:10515939). DHN-melanin biosynthesis appears to be initiated in endosomes where early enzymes (abl1, ayg1, arp1 and arp2) localize, with exocytosis leading to melanin deposition on the cell surface where late enzymes (abr1 and abr2) localize (PubMed:26972005). DHN-melanin is an important structural component of the outer cell wall and is required for the presence of conidial surface hydrophobins (PubMed:19703288). DHN-melanin also plays a crucial role in fungal virulence, including a protective role against the host's immune defenses (PubMed:19156203, PubMed:20145078, PubMed:21573171, PubMed:21747802, PubMed:24818666). DHN-melanin also protects conidia against amoeba predation (PubMed:25684622).
  Evidence for the pathway: experimental (PMID:10515939, PMID:19156203, PMID:19703288)
Member: Heptaketide hydrolyase ayg1, gene ayg1, UniProt Q4WZB3, EC 3.7.1.-
  Regulation: Serine protease inhibitors strongly inhibit activity (PubMed:15310761). Moreover, 3,4-dichloroisocoumarin and 2-acetyl-1,3,6,8-tetrahydroxynaphthalene also act as strong inhibitors (PubMed:15310761).
  Location: Endosome
  Function: Heptaketide hydrolyase; part of the gene cluster that mediates the biosynthesis of dihydroxynaphthalene (DHN)-melanin, a bluish-green pigment and a structural component of the conidial wall (PubMed:10515939, PubMed:11350964, PubMed:15310761, PubMed:19156203). The first step of the pathway is the production of the heptaketide naphtopyrone YWA1 by the polyketide synthase alb1 though condensation of acetyl-CoA with malonyl-CoA (PubMed:10515939). The naphtopyrone YWA1 is then converted to the pentaketide 1,3,6,8-tetrahydroxynaphthalene (1,3,6,8-THN) by the heptaketide hydrolyase ayp1 though chain-length shortening (PubMed:10515939, PubMed:11350964). 1,3,6,8-THN is substrate of the hydroxynaphthalene reductase arp2 to yield scytalone (PubMed:10515939, PubMed:11350964, PubMed:15310761). The scytalone dehydratase arp1 then reduces scytalone to 1,3,8-THN (PubMed:10515939). 1,3,8-THN is also substrate of the hydroxynaphthalene reductase arp2 to yield vermelone (PubMed:10515939). Vermelone is further converted by the multicopper oxidase abr1 to 1,8-DHN (PubMed:10515939). Finally the laccase abr2 transforms 1,8-DHN to DHN-melanin (PubMed:10515939). DHN-melanin biosynthesis appears to be initiated in endosomes where early enzymes (abl1, ayg1, arp1 and arp2) localize, with exocytosis leading to melanin deposition on the cell surface where late enzymes (abr1 and abr2) localize (PubMed:26972005). DHN-melanin is an important structural component of the outer cell wall and is required for the presence of conidial surface hydrophobins (PubMed:19703288). DHN-melanin also plays a crucial role in fungal virulence, including a protective role against the host's immune defenses (PubMed:19156203, PubMed:20145078, PubMed:21501368, PubMed:21573171, PubMed:21747802, PubMed:24818666). DHN-melanin also protects conidia against amoeba predation (PubMed:25684622).
  Evidence for the pathway: experimental (PMID:10515939)
